Relations of Homo sapiens MYCL in PhosphoSitePlus, through Pathway Commons

MYCL has its phosphorylation controlled by GSK3B [PMID 1312697].